HutC regulon
Vibrio angustum S14, RegPrecise 3

Biological process: Histidine utilization
Effector: cis-Urocanic acid
Regulator family: GntR/Others
Regulator locus tag: VAS14_08555
Regulog: HutC - Vibrionales
Regulator type: Transcription factor
Regulation mode: repressor
Size: 5 genes in 2 operons
Method: comparative genomics reconstruction; positions are relative to the first gene's start codon

Regulated operons:
Operon hutI-hutG2-hutU-hutH
  Site: ACATTTGTATAGACATTTAA at -40 (score 5.1)
  hutI (VAS14_08550): Imidazolonepropionase (EC 3.5.2.7)
  hutG2 (VAS14_08545): Formiminoglutamase (EC 3.5.3.8)
  hutU (VAS14_08540): Urocanate hydratase (EC 4.2.1.49)
  hutH (VAS14_08535): Histidine ammonia-lyase (EC 4.3.1.3)
Operon hutC
  Site: TAATTTGTATATACACAATA at -34 (score 4.5)
  hutC (VAS14_08555): Histidine utilization repressor, GntR family
